TTN: pathway-derived functional interactions
Reactome functional interaction network. Organism: Homo sapiens.

- TTN is acted on by [catalysis, same complex, shared input] MYH3, MYH6, MYH8, MYL1, MYL2, MYL3, MYL4.
- TTN is functionally linked, without direction, to [same complex] ACTN2, ACTN3, DES, DMD, MYBPC1, MYBPC2, MYBPC3, NEB, TCAP, TMOD1, TNNC1, TNNC2, TNNI1, TNNI2, TNNI3, TNNT1, TNNT2, TNNT3, TPM1, TPM2, TPM3, TPM4, VIM.